casiopeina II-glycine
Rattus norvegicus, Comparative Toxicogenomics Database, MeSH C505569

Casiopeina II-glycine results in decreased activity of protein:
- Hk1 (PMID 22349057)
